Organism: Mus musculus

Components:
1. Arid1b (UniProt E9Q6R4)
2. Smarce1 (SWI/SNF-related matrix-associated actin-dependent regulator of chromatin subfamily E member 1, UniProt O54941)
3. Dpf3 (Zinc finger protein DPF3, UniProt P58269)
4. Actb (Actin, cytoplasmic 1, UniProt P60710)
5. Smarcc1 (SWI/SNF complex subunit SMARCC1, UniProt P97496)
6. Smarcd1 (SWI/SNF-related matrix-associated actin-dependent regulator of chromatin subfamily D member 1, UniProt Q61466)
7. Smarca2 (SWI/SNF-related matrix-associated actin-dependent regulator of chromatin subfamily A member 2, UniProt Q6DIC0)
8. Smarcd3 (SWI/SNF-related matrix-associated actin-dependent regulator of chromatin subfamily D member 3, UniProt Q6P9Z1)
9. Smarcc2 (SWI/SNF complex subunit SMARCC2, UniProt Q6PDG5)
10. Smarcd2 (SWI/SNF-related matrix-associated actin-dependent regulator of chromatin subfamily D member 2, UniProt Q99JR8)
11. Actl6b (Actin-like protein 6B, UniProt Q99MR0)
12. Smarcb1 (SWI/SNF-related matrix-associated actin-dependent regulator of chromatin subfamily B member 1, UniProt Q9Z0H3)

EC: 3.6.4
Evidence: biological system reconstruction evidence based on inference from background scientific knowledge used in manual assertion (ECO:0005547)
References: PMID 11790558, PMID 18809673, PMID 23644491, PMID 11073988, PMID 9843504, PMID 28408647, PMID 10884406, PMID 9845365, PMID 12620226, PMID 28695822

Complex: Muscle cell-specific SWI/SNF ATP-dependent chromatin remodeling complex, ACTL6B-ARID1B-SMARCA2 variant
Complex Portal accession: CPX-1246
Also called: muscle cell-specific SWI/SNF ATP-dependent chromatin remodelling complex; muscle cell-specific mammalian SWI/SNF complex; muscle cell-specific SWI/SNF ATP-dependent chromatin remodeling complex; muscle cell-specific BAF ATP-dependent chromatin remodelling complex; muscle cell-specific Brahma complex; muscle cell-specific SWI/SNF complex; muscle cell-specific SWItch/Sucrose Non-Fermentable complex; muscle cell-specific BAF complex; muscle cell-specific BRG1-associated factors complex; muscle cell-specific BRM-associated factors complex; muscle cell-specific mSWI/SNF complex

An ATP-dependent chromatin remodeling complex which is recruited to promoters and enhancers of target genes in muscle cells and alters chromatin structure. The precise process is undefined but the complex appears to reduce the superhelicity of the promoter region DNA around nucleosomes and may produce short DNA loops that are detached from the the nucleosomes, enabling access to the promoter region for a range of transcription factors and the pre-initiation complex (PIC). The complex also plays a role in double-strand break and nucleotide excision repair mechanisms and in the decatenation of newly replicated sister chromatids, a requirement for proper chromosome segregation during mitosis. Also targeted to chromatin by phosphatidylinositol-4,5-bisphosphate which promotes the complex binding to actin filaments. The complex additionally interacts with a range of nuclear receptors and the vitamin D receptor (Vdr, P48281) via Smarcd subunits. SWI/SNF complexes containing DPF3 are specific to muscle cells where they play an essential role in the development of heart and skeletal muscle cells. Also found in brown adipocytes where they regulate gene-expression of brown fat-selective genes. Acts as transcriptional repressor of neuronal genes in non-neuronal cells by interacting with the REST repressor complex and histone deacetylases (HDACs). In this variant of the complex transcriptional activation is probably driven by the presence of the Arid1b subunit. Removes Polycomb repressive complex 1 and 2 (PRC1 & PRC2) resulting in promoter activation via deubiquitination of H2AK119 and demethylation of H3K27. Activates, among others, transcription of oestrogen-responsive genes, glucocorticoid receptor-dependent genes and genes activating the Notch-signalling pathway. The SWI/SNF complexes have been reported as consisting of 8 to 14 subunits. It is likely that the two ATPases, Smarca2/Brm (this complex) and Smarca4/Brg1 (CPX-1247) do not co-occur in the same complex. Smarcd1 (Baf60a) and Smarcd2 (Baf60b) also may not co-occur. The following proteins may be associated with SWI/SNF (BAF) complex variants, with one or more from each family present in any given complex: Dpf2/Baf45d (Q61103), Brd9 (Q3UQU0), Ss18 (Q62280), Bcl11a (Q9QYE3), Bcl11b (Q99PV8), Bcl7a (Q9CXE2), Bcl7b (Q921K9), Bcl7c (O08664). Mutations in several subunits affect tissue and developmental processes such as nervous system and cardiac development and maintenance of pluripotency resulting in tumorigenesis or the development of intellectual disorders.

Properties: MW approximately 2 MDa. May contain 2 instances of each subunit as calculated total MW for all subunits is approximately 1 MDa. While the complex is recruited to chromatin by lineage-specific transcription factors it also binds directly to the DNA via several of its subunits, such as Arid1b, Smarcb1 and Smarce1. Smarce1 also has DNA binding-bending activity. Dpf3 specifically binds acetylated histones 3 and 4: H3K14ac, H3K9ac, H4K5ac, H4K8ac, H4K12ac and H4K16ac.

Gene Ontology: regulation of G1/S transition of mitotic cell cycle (GO:2000045); positive regulation of double-strand break repair (GO:2000781); regulation of nucleotide-excision repair (GO:2000819); brahma complex (GO:0035060); chromatin remodeling (GO:0006338); double-stranded DNA binding (GO:0003690); ATPase activity (GO:0016887); chromatin (GO:0000785); regulation of mitotic metaphase/anaphase transition (GO:0030071); ATP binding (GO:0005524); DNA binding, bending (GO:0008301); phosphatidylinositol-4,5-bisphosphate binding (GO:0005546); positive regulation of cell differentiation (GO:0045597); regulation of transcription from RNA polymerase II promoter (GO:0006357); regulation of G0 to G1 transition (GO:0070316); positive regulation of myoblast differentiation (GO:0045663); ATPase-dependent chromatin remodeler activity (GO:0140658)